# FruR regulon

Organism: Macrococcus caseolyticus JCSC5402
Source: RegPrecise 3
Regulator type: Transcription factor
Regulation mode: repressor
Size: 3 genes in 1 operons
Method: comparative genomics reconstruction; positions are relative to the first gene's start codon

Regulated operons:
Operon fruR-fruB-fruA
  Sites: TCTCTTTTTTTGATTGTAAA at -88 (score 5); TGATTGTAAATGAATGAATT at -78 (score 5); TGAATGAATTTGGTTGACAT at -68 (score 4.9)
  fruR (MCCL_0452): Transcriptional repressor of the fructose operon, DeoR family
  fruB (MCCL_0453): 1-phosphofructokinase (EC 2.7.1.56)
  fruA (MCCL_0454): PTS system, fructose-specific IIA component (EC 2.7.1.69) / PTS system, fructose-specific IIB component (EC 2.7.1.69) / PTS system, fructose-specific IIC component (EC 2.7.1.69)

Biological process: Fructose utilization
Effector: Fructose-6-phosphate
Regulator family: DeoR
Regulator locus tag: MCCL_0452
Regulog: FruR - Staphylococcaceae
